Relations of Homo sapiens ABO in Comparative Toxicogenomics Database, through Pathway Commons
Gene-to-gene relations here were derived automatically, often by joining two papers through a shared chemical. They need not mean that one gene acts on the other.

ABO is affected by CGP 52608 [PMID 28238834]; Lactic Acid [PMID 30851411]; aflatoxin B1 [PMID 30157460]; benzo[a]pyrene [PMID 27901495, 30157460]; gold molecular entity [PMID 34973136]; paracetamol [PMID 22230336]; tebuconazole [PMID 30458266].
ABO is in a complex with RORA.